Ozone (part 11 of 32)
Mus musculus, Comparative Toxicogenomics Database, MeSH D010126

- [Air Pollutants results in increased abundance of [Ozone co-treated with Soot]] which results in decreased expression of FGD5 mRNA (PMID 34911549)
- [Air Pollutants results in increased abundance of Ozone] which results in decreased expression of FGD5 mRNA (PMID 27106289, 34911549)
- [Air Pollutants results in increased abundance of [Ozone co-treated with Soot]] which results in decreased expression of FGF1 mRNA (PMID 34911549)
- [Air Pollutants results in increased abundance of [Ozone co-treated with Soot]] which results in decreased expression of FGF10 mRNA (PMID 34911549)
- [Air Pollutants results in increased abundance of Ozone] which results in decreased expression of FGF10 mRNA (PMID 34911549)
- [Air Pollutants results in increased abundance of [Ozone co-treated with Soot]] which results in increased expression of FGF13 mRNA (PMID 34911549)
- [Air Pollutants results in increased abundance of Ozone] which results in decreased expression of FGF14 mRNA (PMID 27106289)
- [Air Pollutants results in increased abundance of Ozone] which results in increased expression of FGF2 mRNA (PMID 27106289)
- [Air Pollutants results in increased abundance of [Ozone co-treated with Soot]] which results in increased expression of FGFBP1 mRNA (PMID 34911549)
- [Air Pollutants results in increased abundance of Ozone] which affects the expression of FGFBP1 mRNA (PMID 34911549)
- [Air Pollutants results in increased abundance of [Ozone co-treated with Soot]] which results in decreased expression of FGFR1 mRNA (PMID 34911549)
- [Air Pollutants results in increased abundance of [Ozone co-treated with Soot]] which results in decreased expression of FGFR3 mRNA (PMID 34911549)
- [Air Pollutants results in increased abundance of [Ozone co-treated with Soot]] which results in decreased expression of FGFR4 mRNA (PMID 34911549)
- [Air Pollutants results in increased abundance of Ozone] which results in decreased expression of FGFR4 mRNA (PMID 34911549)
- [Air Pollutants results in increased abundance of [Ozone co-treated with Soot]] which results in increased expression of FGG mRNA (PMID 34911549)
- [Air Pollutants results in increased abundance of Ozone] which results in increased expression of FGG mRNA (PMID 27106289)
- [Air Pollutants results in increased abundance of [Ozone co-treated with Soot]] which results in increased expression of FGL1 mRNA (PMID 34911549)
- [Air Pollutants results in increased abundance of Ozone] which results in increased expression of FGL1 mRNA (PMID 27106289, 34911549)
- [Air Pollutants results in increased abundance of [Ozone co-treated with Soot]] which results in decreased expression of FHL1 mRNA (PMID 34911549)
- [Air Pollutants results in increased abundance of [Ozone co-treated with Soot]] which results in increased expression of FHL3 mRNA (PMID 34911549)
- [Air Pollutants results in increased abundance of [Ozone co-treated with Soot]] which results in decreased expression of FHOD1 mRNA (PMID 34911549)
- [Air Pollutants results in increased abundance of [Ozone co-treated with Soot]] which results in decreased expression of FIBIN mRNA (PMID 34911549)
- [Air Pollutants results in increased abundance of Ozone] which results in decreased expression of FIBIN mRNA (PMID 27106289, 34911549)
- [Air Pollutants results in increased abundance of Ozone] which results in increased expression of FIG4 mRNA (PMID 34911549)
- [Air Pollutants results in increased abundance of [Ozone co-treated with Soot]] which results in increased expression of FIGNL1 mRNA (PMID 34911549)
- [Air Pollutants results in increased abundance of Ozone] which results in increased expression of FIGNL1 mRNA (PMID 27106289, 34911549)
- TTPA protein affects the reaction [Ozone results in increased expression of FIGNL1 mRNA] (PMID 19555225)
- [Air Pollutants results in increased abundance of [Ozone co-treated with Soot]] which results in increased expression of FKBP11 mRNA (PMID 34911549)
- [Air Pollutants results in increased abundance of Ozone] which results in increased expression of FKBP11 mRNA (PMID 34911549)
- [Air Pollutants results in increased abundance of [Ozone co-treated with Soot]] which results in increased expression of FKBP5 mRNA (PMID 34911549)
- [Air Pollutants results in increased abundance of Ozone] which results in increased expression of FKBP5 mRNA (PMID 34911549)
- [Air Pollutants results in increased abundance of [Ozone co-treated with Soot]] which results in increased expression of FLACC1 mRNA (PMID 34911549)
- [Air Pollutants results in increased abundance of Ozone] which results in increased expression of FLACC1 mRNA (PMID 34911549)
- [Air Pollutants results in increased abundance of [Ozone co-treated with Soot]] which results in decreased expression of FLCN mRNA (PMID 34911549)
- [Air Pollutants results in increased abundance of [Ozone co-treated with Soot]] which results in decreased expression of FLI1 mRNA (PMID 34911549)
- [Air Pollutants results in increased abundance of [Ozone co-treated with Soot]] which results in decreased expression of FLRT2 mRNA (PMID 34911549)
- [Air Pollutants results in increased abundance of Ozone] which results in decreased expression of FLRT2 mRNA (PMID 34911549)
- [Air Pollutants results in increased abundance of [Ozone co-treated with Soot]] which results in decreased expression of FLT1 mRNA (PMID 34911549)
- [Air Pollutants results in increased abundance of Ozone] which results in decreased expression of FLT1 mRNA (PMID 34911549)
- [Air Pollutants results in increased abundance of [Ozone co-treated with Soot]] which results in decreased expression of FLT3 mRNA (PMID 34911549)
- [Air Pollutants results in increased abundance of Ozone] which results in decreased expression of FLT3 mRNA (PMID 34911549)
- [Air Pollutants results in increased abundance of Ozone] which results in decreased expression of FLT3L mRNA (PMID 27106289)
- [Air Pollutants results in increased abundance of [Ozone co-treated with Soot]] which results in decreased expression of FLT4 mRNA (PMID 34911549)
- [Air Pollutants results in increased abundance of Ozone] which results in increased expression of FLVCR2 mRNA (PMID 34911549)
- [Air Pollutants results in increased abundance of [Ozone co-treated with Soot]] which results in increased expression of FMN1 mRNA (PMID 34911549)
- [Air Pollutants results in increased abundance of [Ozone co-treated with Soot]] which results in decreased expression of FMNL2 mRNA (PMID 34911549)
- [Air Pollutants results in increased abundance of [Ozone co-treated with Soot]] which results in decreased expression of FMNL3 mRNA (PMID 34911549)
- [Air Pollutants results in increased abundance of [Ozone co-treated with Soot]] which results in decreased expression of FMO1 mRNA (PMID 34911549)
- [Air Pollutants results in increased abundance of Ozone] which results in decreased expression of FMO1 mRNA (PMID 34911549)
- [Air Pollutants results in increased abundance of [Ozone co-treated with Soot]] which results in decreased expression of FMO2 mRNA (PMID 34911549)
- [Air Pollutants results in increased abundance of Ozone] which affects the expression of FMO2 mRNA (PMID 34911549)
- [Air Pollutants results in increased abundance of Ozone] which results in decreased expression of FMO3 mRNA (PMID 34911549)
- [Air Pollutants results in increased abundance of [Ozone co-treated with Soot]] which results in increased expression of FN1 mRNA (PMID 34911549)
- [Air Pollutants results in increased abundance of Ozone] which results in increased expression of FN1 mRNA (PMID 34911549)
- [Air Pollutants results in increased abundance of Ozone] which results in decreased expression of FN3K mRNA (PMID 34911549)
- [Air Pollutants results in increased abundance of [Ozone co-treated with Soot]] which results in decreased expression of FNBP4 mRNA (PMID 34911549)
- [Air Pollutants results in increased abundance of [Ozone co-treated with Soot]] which results in decreased expression of FNDC1 mRNA (PMID 34911549)
- [Air Pollutants results in increased abundance of Ozone] which results in decreased expression of FNDC1 mRNA (PMID 27106289)
- [Air Pollutants results in increased abundance of Ozone] which results in decreased expression of FNDC5 mRNA (PMID 34911549)
- [Air Pollutants results in increased abundance of Ozone] which results in decreased expression of FOLH1 mRNA (PMID 34911549)
- [Lipopolysaccharides co-treated with Ozone] results in increased expression of FOS mRNA (PMID 16864405)
- [Air Pollutants results in increased abundance of [Ozone co-treated with Soot]] which results in increased expression of FOSL1 mRNA (PMID 34911549)
- [Air Pollutants results in increased abundance of Ozone] which results in increased expression of FOSL1 mRNA (PMID 27106289, 34911549)
- [Air Pollutants results in increased abundance of [Ozone co-treated with Soot]] which results in increased expression of FOXA2 mRNA (PMID 34911549)
- [Air Pollutants results in increased abundance of [Ozone co-treated with Soot]] which results in decreased expression of FOXF1 mRNA (PMID 34911549)
- [Air Pollutants results in increased abundance of Ozone] which results in decreased expression of FOXF1 mRNA (PMID 34911549)
- [Air Pollutants results in increased abundance of [Ozone co-treated with Soot]] which results in increased expression of FOXJ1 mRNA (PMID 34911549)
- [Air Pollutants results in increased abundance of [Ozone co-treated with Soot]] which results in decreased expression of FOXK1 mRNA (PMID 34911549)
- [Air Pollutants results in increased abundance of [Ozone co-treated with Soot]] which results in increased expression of FOXM1 mRNA (PMID 34911549)
- [Air Pollutants results in increased abundance of Ozone] which results in increased expression of FOXM1 mRNA (PMID 27106289, 34911549)
- [Air Pollutants results in increased abundance of [Ozone co-treated with Soot]] which results in increased expression of FOXN4 mRNA (PMID 34911549)
- [Air Pollutants results in increased abundance of Ozone] which results in increased expression of FOXN4 mRNA (PMID 34911549)
- [Air Pollutants results in increased abundance of [Ozone co-treated with Soot]] which results in decreased expression of FOXO1 mRNA (PMID 34911549)
- [Air Pollutants results in increased abundance of Ozone] which results in decreased expression of FOXO1 mRNA (PMID 34911549)
- [Air Pollutants results in increased abundance of [Ozone co-treated with Soot]] which results in decreased expression of FOXO3 mRNA (PMID 34911549)
- [SFTPA2 protein co-treated with Ozone] results in decreased expression of FOXO3 mRNA (PMID 29202868)
- [Air Pollutants results in increased abundance of [Ozone co-treated with Soot]] which results in decreased expression of FOXO4 mRNA (PMID 34911549)
- [Air Pollutants results in increased abundance of Ozone] which results in decreased expression of FOXP1 mRNA (PMID 27106289)
- [Air Pollutants results in increased abundance of Ozone] which results in increased expression of FOXP2 mRNA (PMID 27106289)
- [Air Pollutants results in increased abundance of [Ozone co-treated with Soot]] which results in increased expression of FOXQ1 mRNA (PMID 34911549)
- [Air Pollutants results in increased abundance of Ozone] which results in increased expression of FOXQ1 mRNA (PMID 34911549)
- [Air Pollutants results in increased abundance of [Ozone co-treated with Soot]] which results in decreased expression of FPR1 mRNA (PMID 34911549)
- [Air Pollutants results in increased abundance of Ozone] which results in increased expression of FPR1 mRNA (PMID 34911549)
- [Air Pollutants results in increased abundance of [Ozone co-treated with Soot]] which results in increased expression of FRA10AC1 mRNA (PMID 34911549)
- [Air Pollutants results in increased abundance of [Ozone co-treated with Soot]] which results in decreased expression of FRAS1 mRNA (PMID 34911549)
- [Air Pollutants results in increased abundance of Ozone] which results in decreased expression of FRAS1 mRNA (PMID 34911549)
- [Air Pollutants results in increased abundance of [Ozone co-treated with Soot]] which results in increased expression of FRAT2 mRNA (PMID 34911549)
- [Air Pollutants results in increased abundance of Ozone] which results in increased expression of FREM1 mRNA (PMID 27106289)
- [Air Pollutants results in increased abundance of [Ozone co-treated with Soot]] which results in decreased expression of FREM2 mRNA (PMID 34911549)
- [Air Pollutants results in increased abundance of Ozone] which results in decreased expression of FREM2 mRNA (PMID 27106289)
- [Air Pollutants results in increased abundance of [Ozone co-treated with Soot]] which results in increased expression of FRK mRNA (PMID 34911549)
- [Air Pollutants results in increased abundance of Ozone] which results in increased expression of FRK mRNA (PMID 34911549)
- [Air Pollutants results in increased abundance of Ozone] which results in decreased expression of FRMD3 mRNA (PMID 27106289)
- [Air Pollutants results in increased abundance of [Ozone co-treated with Soot]] which results in decreased expression of FRMD6 mRNA (PMID 34911549)
- [Air Pollutants results in increased abundance of Ozone] which results in decreased expression of FRMD6 mRNA (PMID 34911549)
- [Air Pollutants results in increased abundance of Ozone] which results in increased expression of FRMD6 mRNA (PMID 27106289)
- [Air Pollutants results in increased abundance of Ozone] which results in decreased expression of FRMPD1 mRNA (PMID 27106289)
- [Air Pollutants results in increased abundance of [Ozone co-treated with Soot]] which results in decreased expression of FRYL mRNA (PMID 34911549)
- [Air Pollutants results in increased abundance of Ozone] which results in decreased expression of FSD2 mRNA (PMID 34911549)
- [Air Pollutants results in increased abundance of Ozone] which results in decreased expression of FSHB mRNA (PMID 27106289)
- [Air Pollutants results in increased abundance of Ozone] which results in decreased expression of FSHR mRNA (PMID 27106289)
- [Air Pollutants results in increased abundance of Ozone] which results in increased expression of FST mRNA (PMID 27106289)
- [Air Pollutants results in increased abundance of Ozone] which results in decreased expression of FTO mRNA (PMID 27106289)
- [Air Pollutants results in increased abundance of [Ozone co-treated with Soot]] which results in increased expression of FUCA2 mRNA (PMID 34911549)
- [Air Pollutants results in increased abundance of Ozone] which results in increased expression of FUCA2 mRNA (PMID 34911549)
- [Air Pollutants results in increased abundance of [Ozone co-treated with Soot]] which results in increased expression of FUOM mRNA (PMID 34911549)
- [Air Pollutants results in increased abundance of [Ozone co-treated with Soot]] which results in increased expression of FUT2 mRNA (PMID 34911549)
- [Air Pollutants results in increased abundance of Ozone] which results in increased expression of FUT4 mRNA (PMID 34911549)
- [Air Pollutants results in increased abundance of [Ozone co-treated with Soot]] which results in increased expression of FXN mRNA (PMID 34911549)
- [Air Pollutants results in increased abundance of Ozone] which results in decreased expression of FXYD1 mRNA (PMID 34911549)
- [Air Pollutants results in increased abundance of [Ozone co-treated with Soot]] which results in increased expression of FXYD3 mRNA (PMID 34911549)
- [Air Pollutants results in increased abundance of [Ozone co-treated with Soot]] which results in decreased expression of FYB1 mRNA (PMID 34911549)
- [Air Pollutants results in increased abundance of [Ozone co-treated with Soot]] which results in decreased expression of FYN mRNA (PMID 34911549)
- [Air Pollutants results in increased abundance of Ozone] which results in decreased expression of FYN mRNA (PMID 34911549)
- [Air Pollutants results in increased abundance of [Ozone co-treated with Soot]] which results in decreased expression of FZD4 mRNA (PMID 34911549)
- [Air Pollutants results in increased abundance of Ozone] which results in decreased expression of FZD4 mRNA (PMID 34911549)
- [Air Pollutants results in increased abundance of [Ozone co-treated with Soot]] which results in decreased expression of G0S2 mRNA (PMID 34911549)
- [Air Pollutants results in increased abundance of Ozone] which results in decreased expression of G0S2 mRNA (PMID 34911549)
- [Air Pollutants results in increased abundance of [Ozone co-treated with Soot]] which results in increased expression of G2E3 mRNA (PMID 34911549)
- [Air Pollutants results in increased abundance of Ozone] which results in increased expression of G2E3 mRNA (PMID 34911549)
- [Air Pollutants results in increased abundance of Ozone] which results in decreased expression of GAB3 mRNA (PMID 34911549)
- [Air Pollutants results in increased abundance of [Ozone co-treated with Soot]] which results in decreased expression of GABARAPL1 mRNA (PMID 34911549)
- [Air Pollutants results in increased abundance of [Ozone co-treated with Soot]] which results in decreased expression of GABBR1 mRNA (PMID 34911549)
- [Air Pollutants results in increased abundance of Ozone] which results in decreased expression of GABRA3 mRNA (PMID 34911549)
- [Air Pollutants results in increased abundance of Ozone] which results in increased expression of GABRA3 mRNA (PMID 27106289)
- [Air Pollutants results in increased abundance of [Ozone co-treated with Soot]] which results in decreased expression of GABRE mRNA (PMID 34911549)
- [Air Pollutants results in increased abundance of [Ozone co-treated with Soot]] which results in increased expression of GABRP mRNA (PMID 34911549)
- [Air Pollutants results in increased abundance of Ozone] which results in increased expression of GABRP mRNA (PMID 34911549)
- [Air Pollutants results in increased abundance of [Ozone co-treated with Soot]] which results in increased expression of GADD45G mRNA (PMID 34911549)
- [Air Pollutants results in increased abundance of Ozone] which results in increased expression of GADD45G mRNA (PMID 34911549)
- [Air Pollutants results in increased abundance of [Ozone co-treated with Soot]] which results in increased expression of GALC mRNA (PMID 34911549)
- [Air Pollutants results in increased abundance of Ozone] which results in increased expression of GALC mRNA (PMID 34911549)
- [Air Pollutants results in increased abundance of [Ozone co-treated with Soot]] which results in increased expression of GALE mRNA (PMID 34911549)
- [Air Pollutants results in increased abundance of Ozone] which results in increased expression of GALE mRNA (PMID 34911549)
- [Air Pollutants results in increased abundance of [Ozone co-treated with Soot]] which results in increased expression of GALNS mRNA (PMID 34911549)
- [Air Pollutants results in increased abundance of Ozone] which results in increased expression of GALNS mRNA (PMID 34911549)
- [Air Pollutants results in increased abundance of [Ozone co-treated with Soot]] which results in decreased expression of GALNT10 mRNA (PMID 34911549)
- [Air Pollutants results in increased abundance of [Ozone co-treated with Soot]] which results in increased expression of GALNT12 mRNA (PMID 34911549)
- [Air Pollutants results in increased abundance of [Ozone co-treated with Soot]] which results in decreased expression of GALNT13 mRNA (PMID 34911549)
- [Air Pollutants results in increased abundance of Ozone] which results in decreased expression of GALNT13 mRNA (PMID 27106289)
- [Air Pollutants results in increased abundance of Ozone] which results in increased expression of GALNT14 mRNA (PMID 27106289)
- [Air Pollutants results in increased abundance of [Ozone co-treated with Soot]] which results in decreased expression of GALNT15 mRNA (PMID 34911549)
- [Air Pollutants results in increased abundance of Ozone] which results in decreased expression of GALNT15 mRNA (PMID 34911549)
- [Air Pollutants results in increased abundance of [Ozone co-treated with Soot]] which results in decreased expression of GALNT18 mRNA (PMID 34911549)
- [Air Pollutants results in increased abundance of [Ozone co-treated with Soot]] which results in increased expression of GALNT3 mRNA (PMID 34911549)
- [Air Pollutants results in increased abundance of Ozone] which results in increased expression of GALNT3 mRNA (PMID 34911549)
- [Air Pollutants results in increased abundance of Ozone] which results in decreased expression of GALR2 mRNA (PMID 27106289)
- [Air Pollutants results in increased abundance of Ozone] which results in decreased expression of GAP43 mRNA (PMID 34911549)
- [Air Pollutants results in increased abundance of [Ozone co-treated with Soot]] which results in increased expression of GAPDH mRNA (PMID 34911549)
- [Air Pollutants results in increased abundance of Ozone] which results in increased expression of GAPDH mRNA (PMID 34911549)
- [Air Pollutants results in increased abundance of [Ozone co-treated with Soot]] which results in decreased expression of GARIN1A mRNA (PMID 34911549)
- [Air Pollutants results in increased abundance of Ozone] which results in decreased expression of GARIN1A mRNA (PMID 34911549)
- [Air Pollutants results in increased abundance of [Ozone co-treated with Soot]] which results in decreased expression of GARRE1 mRNA (PMID 34911549)
- [Air Pollutants results in increased abundance of Ozone] which results in decreased expression of GAS1 mRNA (PMID 27106289)
- [Air Pollutants results in increased abundance of [Ozone co-treated with Soot]] which results in increased expression of GAS2L3 mRNA (PMID 34911549)
- [Air Pollutants results in increased abundance of Ozone] which results in increased expression of GAS2L3 mRNA (PMID 27106289, 34911549)
- [NOTCH3 gene mutant form affects the susceptibility to Ozone] which results in increased expression of GAS2L3 mRNA (PMID 25658374)
- [Air Pollutants results in increased abundance of [Ozone co-treated with Soot]] which results in decreased expression of GAS6 mRNA (PMID 34911549)
- [Air Pollutants results in increased abundance of Ozone] which results in decreased expression of GAS6 mRNA (PMID 34911549)
- [Air Pollutants results in increased abundance of [Ozone co-treated with Soot]] which results in decreased expression of GASK1B mRNA (PMID 34911549)
- [Air Pollutants results in increased abundance of [Ozone co-treated with Soot]] which results in decreased expression of GATA2 mRNA (PMID 34911549)
- [Air Pollutants results in increased abundance of Ozone] which results in decreased expression of GATA2 mRNA (PMID 34911549)
- [Air Pollutants results in increased abundance of Ozone] which results in decreased expression of GATA3 mRNA (PMID 27106289, 34911549)
- [Air Pollutants results in increased abundance of Ozone] which results in increased expression of GATA4 mRNA (PMID 27106289)
- [Air Pollutants results in increased abundance of [Ozone co-treated with Soot]] which results in increased expression of GATB mRNA (PMID 34911549)
- [NOTCH3 gene mutant form affects the susceptibility to Ozone] which results in increased expression of GATM mRNA (PMID 25658374)
- [Air Pollutants results in increased abundance of Ozone] which results in increased expression of GBA1 mRNA (PMID 34911549)
- [Air Pollutants results in increased abundance of [Ozone co-treated with Soot]] which results in decreased expression of GBP2 mRNA (PMID 34911549)
- [Air Pollutants results in increased abundance of [Ozone co-treated with Soot]] which results in decreased expression of GBP2B mRNA (PMID 34911549)
- [Air Pollutants results in increased abundance of [Ozone co-treated with Soot]] which results in decreased expression of GBP3 mRNA (PMID 34911549)
- [Air Pollutants results in increased abundance of Ozone] which results in decreased expression of GBP3 mRNA (PMID 27106289)
- [Air Pollutants results in increased abundance of [Ozone co-treated with Soot]] which results in decreased expression of GBP6 mRNA (PMID 34911549)
- [Air Pollutants results in increased abundance of Ozone] which results in decreased expression of GBP6 mRNA (PMID 34911549)
- [Air Pollutants results in increased abundance of [Ozone co-treated with Soot]] which results in decreased expression of GBP7 mRNA (PMID 34911549)
- [Air Pollutants results in increased abundance of Ozone] which results in decreased expression of GBP7 mRNA (PMID 34911549)
- [Air Pollutants results in increased abundance of Ozone] which results in decreased expression of GBP8 mRNA (PMID 27106289)
- [Air Pollutants results in increased abundance of [Ozone co-treated with Soot]] which results in decreased expression of GBP9 mRNA (PMID 34911549)
- [Air Pollutants results in increased abundance of Ozone] which results in decreased expression of GBP9 mRNA (PMID 27106289)
- [Air Pollutants results in increased abundance of [Ozone co-treated with Soot]] which results in increased expression of GCLC mRNA (PMID 34911549)
- [NOTCH3 gene mutant form affects the susceptibility to Ozone] which results in increased expression of GCLC mRNA (PMID 25658374)
- pyrazolanthrone inhibits the reaction [Ozone results in increased expression of GCLC mRNA] (PMID 17460151)
- TTPA protein affects the reaction [Ozone results in increased expression of GCLC mRNA] (PMID 19555225)
- GCLM gene mutant form affects the susceptibility to Ozone (PMID 20417186)
- GCLM gene mutant form promotes the reaction [Ozone results in increased expression of MT1 mRNA] (PMID 20417186)
- GCLM gene mutant form promotes the reaction [Ozone results in increased expression of MT2 mRNA] (PMID 20417186)
- GCLM gene mutant form promotes the reaction [Ozone results in increased expression of SLC23A1 mRNA] (PMID 20417186)
- GCLM gene mutant form promotes the reaction [Ozone results in increased expression of SLC23A2 mRNA] (PMID 20417186)
- GCLM gene mutant form promotes the reaction [Ozone results in increased expression of SOD2 mRNA] (PMID 20417186)
- GCLM gene mutant form promotes the reaction [Ozone results in increased expression of TTPA mRNA] (PMID 20417186)
- [Air Pollutants results in increased abundance of [Ozone co-treated with Soot]] which results in increased expression of GCNT4 mRNA (PMID 34911549)
- [Air Pollutants results in increased abundance of Ozone] which results in increased expression of GCNT4 mRNA (PMID 34911549)
- [Air Pollutants results in increased abundance of Ozone] which results in increased expression of GDA mRNA (PMID 34911549)
- [Air Pollutants results in increased abundance of Ozone] which results in decreased expression of GDAP10 mRNA (PMID 27106289)
- [Air Pollutants results in increased abundance of Ozone] which results in decreased expression of GDAP5 mRNA (PMID 27106289)
- [Air Pollutants results in increased abundance of [Ozone co-treated with Soot]] which results in increased expression of GDF15 mRNA (PMID 34911549)
- [Air Pollutants results in increased abundance of [Ozone co-treated with Soot]] which affects the expression of GDPD2 mRNA (PMID 34911549)
- [Air Pollutants results in increased abundance of Ozone] which affects the expression of GDPD2 mRNA (PMID 34911549)
- [Air Pollutants results in increased abundance of [Ozone co-treated with Soot]] which results in decreased expression of GEM mRNA (PMID 34911549)
- [Air Pollutants results in increased abundance of [Ozone co-treated with Soot]] which results in increased expression of GEMIN6 mRNA (PMID 34911549)
- [Air Pollutants results in increased abundance of Ozone] which results in increased expression of GEMIN6 mRNA (PMID 34911549)
- [Air Pollutants results in increased abundance of [Ozone co-treated with Soot]] which results in increased expression of GEN1 mRNA (PMID 34911549)
- [Air Pollutants results in increased abundance of Ozone] which results in increased expression of GEN1 mRNA (PMID 27106289, 34911549)
- [Air Pollutants results in increased abundance of Ozone] which results in increased expression of GFAP mRNA (PMID 27106289)
- [Air Pollutants results in increased abundance of [Ozone co-treated with Soot]] which results in decreased expression of GFOD1 mRNA (PMID 34911549)
- [Air Pollutants results in increased abundance of Ozone] which results in decreased expression of GFPT2 mRNA (PMID 34911549)
- [Air Pollutants results in increased abundance of Ozone] which results in decreased expression of GFRA4 mRNA (PMID 34911549)
- [Air Pollutants results in increased abundance of [Ozone co-treated with Soot]] which results in increased expression of GFUS mRNA (PMID 34911549)
- [Air Pollutants results in increased abundance of [Ozone co-treated with Soot]] which results in decreased expression of GGPS1 mRNA (PMID 34911549)
- [Air Pollutants results in increased abundance of Ozone] which results in decreased expression of GGT5 mRNA (PMID 34911549)
- [Air Pollutants results in increased abundance of [Ozone co-treated with Soot]] which results in decreased expression of GGTA1 mRNA (PMID 34911549)
- [Air Pollutants results in increased abundance of [Ozone co-treated with Soot]] which results in decreased expression of GHR mRNA (PMID 34911549)
- [Air Pollutants results in increased abundance of Ozone] which results in decreased expression of GHR mRNA (PMID 27106289)
- [Air Pollutants results in increased abundance of [Ozone co-treated with Soot]] which results in increased expression of GHRL mRNA (PMID 34911549)
- [Air Pollutants results in increased abundance of [Ozone co-treated with Soot]] which results in decreased expression of GID4 mRNA (PMID 34911549)
- [Air Pollutants results in increased abundance of [Ozone co-treated with Soot]] which results in decreased expression of GIGYF1 mRNA (PMID 34911549)
- [Air Pollutants results in increased abundance of Ozone] which results in decreased expression of GIGYF1 mRNA (PMID 34911549)
- [Air Pollutants results in increased abundance of [Ozone co-treated with Soot]] which results in decreased expression of GIMAP1 mRNA (PMID 34911549)
- [Air Pollutants results in increased abundance of Ozone] which results in decreased expression of GIMAP1 mRNA (PMID 34911549)
